A lipid-related gene of Macaca mulatta (LIPID MAPS Proteome Database).

Name of this entry: HEXDC, hexosaminidase (glycosyl hydrolase family 20, catalytic domain) containing (Macaca mulatta).